# SB-408124
Type: synthetic organic

Targets:
1. OX1 receptor [HCRTR1] (antagonist; pKB 7.9; human; PMID 19542319)
2. OX1 receptor [HCRTR1] (antagonist; pKi 7.0; human; PMID 25583879)
3. OX1 receptor [Hcrtr1] (antagonist; pKi 6.4; rat; PMID 25583879)
4. OX1 receptor [HCRTR1] (antagonist, selective; pKi 7.5; human; 32–65-fold selective pro-OX1; PMID 19542319)
5. OX2 receptor [HCRTR2] (antagonist; pKB 6.0; human; PMID 25583879)
6. OX2 receptor [HCRTR2] (antagonist, selective; pKi 5.7; human; PMID 19542319)
7. OX2 receptor [HCRTR2] (antagonist; pKi 5.0; human; PMID 25583879)